SBML model, repository wikipathways/sr24-curation: Metabolic reprogramming in colon cancer
Converted automatically from a diagram. The converter did not recognize some arrows, so a reaction below may stand for an inhibition or another kind of link.

Metabolic reprogramming in colon cancer. This pathway was created from a figure by Vasaikar S and Zhang B, Baylor College of Medicine, June 2018.
[DataNode:cdad2] Missing group: fdc2a [CONVERSION:id87bce1cb] Invalid interaction type "CONVERSION" as an output from reaction. [ARROW:idc3d71602] Invalid interaction type "ARROW" as an output from reaction. [Label:f0da4] Label cannot be part of reaction. Tranforming to Unknown [UnknownPositiveInfluenceReaction:id82ad4764] Reaction should contain only one reactant and one product.

Compartments: Mitochondria (size 1); Tumor cell (size 1); Nucleus (size 1); default (size 1)

Species
- Amino acid synthesis [Tumor cell]: symbol species_0; initial 0
- FASN [Tumor cell]: symbol species_1; initial 0; Ensembl ENSG00000169710
- Lactate [Tumor cell]: symbol species_2; initial 0; HMDB HMDB0000190
- NH3 [Tumor cell]: symbol species_3; initial 0; CHEBI:16134
- PAICS [Tumor cell]: symbol species_4; initial 0; Ensembl ENSG00000128050
- 3PHP [Tumor cell]: symbol species_5; initial 0; CHEBI:18110
- PSAT1 [Tumor cell]: symbol species_6; initial 0; Ensembl ENSG00000135069
- LDHA [Tumor cell]: symbol species_7; initial 0; Ensembl ENSG00000134333
- Cell cycle
Proliferation [Nucleus]: symbol species_8; initial 0
- Ri5P [Tumor cell]: symbol species_9; initial 0; cas 4151-19-3
- Lactate [default]: symbol species_10; initial 0; HMDB HMDB0000190
- PGD [Tumor cell]: symbol species_11; initial 0; Ensembl ENSG00000142657
- Asparagine [Tumor cell]: symbol species_12; initial 0; CHEBI:17196
- S-CoA [Mitochondria]: symbol species_13; initial 0; HMDB HMDB0001022. The ChEBI ID with the correct charge is: 57292
- PDHB [default]: symbol species_14; initial 0; Ensembl ENSG00000168291
- Acetyl-CoA [Mitochondria]: symbol species_15; initial 0; HMDB HMDB0001206
- DLST [Mitochondria]: symbol species_16; initial 0; Ensembl ENSG00000119689
- PGAM1 [Tumor cell]: symbol species_17; initial 0; Ensembl ENSG00000171314
- MDH2 [Mitochondria]: symbol species_18; initial 0; Ensembl ENSG00000146701
- a0697 [Tumor cell]: symbol species_19; initial 0
- glutamine [Tumor cell]: symbol species_20; initial 0; CHEBI:28300
- PSPH [Tumor cell]: symbol species_21; initial 0; Ensembl ENSG00000146733
- IC [Mitochondria]: symbol species_22; initial 0; CHEBI:16087
- IDH3A [Mitochondria]: symbol species_23; initial 0; Ensembl ENSG00000166411
- serine [Tumor cell]: symbol species_24; initial 0; CHEBI:17822
- PKM [Tumor cell]: symbol species_25; initial 0; Ensembl ENSG00000067225
- SLC2A1 [Tumor cell]: symbol species_26; initial 0; Ensembl ENSG00000117394
- Acetyl-CoA [Tumor cell]: symbol species_27; initial 0; HMDB HMDB0001206
- glutamate [Tumor cell]: symbol species_28; initial 0; CHEBI:14321
- S7P [Tumor cell]: symbol species_29; initial 0; cas 2646-35-7
- Pyruvate [Tumor cell]: symbol species_30; initial 0; HMDB HMDB0000243
- glycine [Tumor cell]: symbol species_31; initial 0; CHEBI:15428
- IDH2 [Mitochondria]: symbol species_32; initial 0; Ensembl ENSG00000182054
- SUCLG2 [default]: symbol species_33; initial 0; Ensembl ENSG00000172340
- TALDO1 [Tumor cell]: symbol species_34; initial 0; Ensembl ENSG00000177156
- Glutathione [Tumor cell]: symbol species_35; initial 0; CHEBI:16856
- F1,6P [Tumor cell]: symbol species_36; initial 0; HMDB HMDB0001058
- ddbdc [Mitochondria]: symbol species_37; initial 0
- HK3 [Tumor cell]: symbol species_38; initial 0; Ensembl ENSG00000160883
- G3P [Tumor cell]: symbol species_39; initial 0; HMDB HMDB0001112
- Nucleotide synthesis [Tumor cell]: symbol species_40; initial 0
- ALDOB [Tumor cell]: symbol species_41; initial 0; Ensembl ENSG00000136872
- PDHA1 [default]: symbol species_42; initial 0; Ensembl ENSG00000131828
- PYCR2 [default]: symbol species_43; initial 0; Ensembl ENSG00000143811
- RPIA [Tumor cell]: symbol species_44; initial 0; Ensembl ENSG00000153574
- SLC16A3 [Tumor cell]: symbol species_45; initial 0; Ensembl ENSG00000141526
- fumarate [Mitochondria]: symbol species_46; initial 0; HMDB HMDB0000134
- G6P [Tumor cell]: symbol species_47; initial 0; CHEBI:4170
- FH [Mitochondria]: symbol species_48; initial 0; Ensembl ENSG00000091483
- Malate [Mitochondria]: symbol species_49; initial 0; HMDB HMDB0000744
- TIGAR [Tumor cell]: symbol species_50; initial 0; Ensembl ENSG00000078237
- Proline [Tumor cell]: symbol species_51; initial 0; CHEBI:26271
- GAPDH [Tumor cell]: symbol species_52; initial 0; Ensembl ENSG00000111640
- SHMT2 [Tumor cell]: symbol species_53; initial 0; Ensembl ENSG00000182199
- IMP [Tumor cell]: symbol species_54; initial 0; CHEBI:17202
- glutamine [default]: symbol species_55; initial 0; CHEBI:28300
- GLS [Tumor cell]: symbol species_56; initial 0; Ensembl ENSG00000115419
- PPAT [Tumor cell]: symbol species_57; initial 0; Ensembl ENSG00000128059
- F6P [Tumor cell]: symbol species_58; initial 0; CHEBI:16084
- GPI [Tumor cell]: symbol species_59; initial 0; Ensembl ENSG00000105220
- PGK1 [Tumor cell]: symbol species_60; initial 0; Ensembl ENSG00000102144
- SLC1A5 [Tumor cell]: symbol species_61; initial 0; Ensembl ENSG00000105281
- PYCR1 [default]: symbol species_62; initial 0; Ensembl ENSG00000183010
- PEP [Tumor cell]: symbol species_63; initial 0; HMDB HMDB0000263
- ACLY [Tumor cell]: symbol species_64; initial 0; Ensembl ENSG00000131473
- PFKL [Tumor cell]: symbol species_65; initial 0; Ensembl ENSG00000141959
- 2PG [Tumor cell]: symbol species_66; initial 0; HMDB HMDB0000362
- ENO1 [Tumor cell]: symbol species_67; initial 0; Ensembl ENSG00000074800
- SDHB [default]: symbol species_68; initial 0; Ensembl ENSG00000117118
- E4P [Tumor cell]: symbol species_69; initial 0; HMDB HMDB0001321
- lipids [Tumor cell]: symbol species_70; initial 0; CHEBI:18059
- TKT [Tumor cell]: symbol species_71; initial 0; Ensembl ENSG00000163931
- Purine synthesis [Tumor cell]: symbol species_72; initial 0
- GLUD1 [Mitochondria]: symbol species_73; initial 0; Ensembl ENSG00000148672
- GOT2 [Tumor cell]: symbol species_74; initial 0; Ensembl ENSG00000125166
- Phosphoserine [Tumor cell]: symbol species_75; initial 0; CHEBI:45522
- ROS [Tumor cell]: symbol species_76; initial 0
- GART [Tumor cell]: symbol species_77; initial 0; Ensembl ENSG00000159131
- cd8aa [Mitochondria]: symbol species_78; initial 0
- ACO2 [Mitochondria]: symbol species_79; initial 0; Ensembl ENSG00000100412
- KG [Mitochondria]: symbol species_80; initial 0; CHEBI:16810
- G6PD [Tumor cell]: symbol species_81; initial 0; Ensembl ENSG00000160211
- 6PGA [Tumor cell]: symbol species_82; initial 0; HMDB HMDB0001316
- citrate [Mitochondria]: symbol species_83; initial 0; HMDB HMDB0000094
- R5P [Tumor cell]: symbol species_84; initial 0; cas 3615-55-2
- 1,3BPG [Tumor cell]: symbol species_85; initial 0; HMDB HMDB0001270
- 3PG [Tumor cell]: symbol species_86; initial 0; HMDB HMDB0000807
- pH balance
Nitrogen source [Tumor cell]: symbol species_87; initial 0
- OAA [Mitochondria]: symbol species_88; initial 0; HMDB HMDB0000223
- glucose [default]: symbol species_89; initial 0; CHEBI:17234

Reactions
1. id5c3099aa (biochemical reaction): NH3 [Tumor cell] => pH balance
Nitrogen source [Tumor cell]
2. id46480d5d (biochemical reaction): G6P [Tumor cell] => F6P [Tumor cell]
   catalyst: GPI [Tumor cell]
3. f514d (biochemical reaction): IC [Mitochondria] <=> citrate [Mitochondria]
   catalyst: ACO2 [Mitochondria]
   PMID 949837, PMID 13018271
4. idafe33e6 (biochemical reaction): 3PG [Tumor cell] => 2PG [Tumor cell]
   catalyst: PGAM1 [Tumor cell]
5. id35c246c6 (biochemical reaction): glutamine [default] => glutamine [Tumor cell]
   catalyst: SLC1A5 [Tumor cell]
6. b489b (biochemical reaction): R5P [Tumor cell] => S7P [Tumor cell]
   catalyst: TKT [Tumor cell]
7. de029 (biochemical reaction): S7P [Tumor cell] => E4P [Tumor cell]
   catalyst: TALDO1 [Tumor cell]
8. id3609530a (biochemical reaction): R5P [Tumor cell] => Nucleotide synthesis [Tumor cell]
9. idc5af421c (biochemical reaction): F6P [Tumor cell] => F1,6P [Tumor cell]
   catalyst: PFKL [Tumor cell]
10. a1be5 (biochemical reaction): fumarate [Mitochondria] => Malate [Mitochondria]
   catalyst: FH [Mitochondria]
11. cd2a0 (biochemical reaction): Malate [Mitochondria] => OAA [Mitochondria]
   catalyst: MDH2 [Mitochondria]
   PMID 7730304, PMID 7730305
12. idbe32559c (biochemical reaction): G3P [Tumor cell] => 1,3BPG [Tumor cell]
   catalyst: GAPDH [Tumor cell]
13. id1e821c4b: Glutathione [Tumor cell] => ROS [Tumor cell]
14. id298fdba (biochemical reaction): 2PG [Tumor cell] => PEP [Tumor cell]
   catalyst: ENO1 [Tumor cell]
15. d9d7d (catalysis): Nucleotide synthesis [Tumor cell] => Cell cycle
Proliferation [Nucleus]
16. id98487b94 (biochemical reaction): Acetyl-CoA [Tumor cell] => lipids [Tumor cell]
   catalyst: FASN [Tumor cell]
17. id6693a213 (biochemical reaction): glutamate [Tumor cell] => KG [Mitochondria] + NH3 [Tumor cell]
   catalyst: GLUD1 [Mitochondria]
18. idab9c107 (biochemical reaction): 1,3BPG [Tumor cell] => 3PG [Tumor cell]
   catalyst: PGK1 [Tumor cell]
19. idedcb12b8 (biochemical reaction): citrate [Mitochondria] => Acetyl-CoA [Tumor cell]
   catalyst: ACLY [Tumor cell]
20. idd3a00f33 (biochemical reaction): Lactate [Tumor cell] => Lactate [default]
   catalyst: SLC16A3 [Tumor cell]
21. cf66e (biochemical reaction): glucose [default] => G6P [Tumor cell]
   catalysts: HK3 [Tumor cell], SLC2A1 [Tumor cell]
22. id6ff5a5f8 (biochemical reaction): 3PG [Tumor cell] => 3PHP [Tumor cell]
23. id89f523ac (biochemical reaction): PEP [Tumor cell] => Pyruvate [Tumor cell]
   catalyst: PKM [Tumor cell]
24. id4b897550 (biochemical reaction): glutamate [Tumor cell] => Asparagine [Tumor cell]
   catalyst: GOT2 [Tumor cell]
25. id8b1dc082 (biochemical reaction): glutamate [Tumor cell] => Glutathione [Tumor cell]
26. id82ad4764: G6P [Tumor cell] => 6PGA [Tumor cell]
   catalyst: G6PD [Tumor cell]
27. id1235d5f9 (biochemical reaction): Pyruvate [Tumor cell] => Lactate [Tumor cell]
   catalyst: LDHA [Tumor cell]
28. id2a1cc8b5: TIGAR [Tumor cell] => PFKL [Tumor cell]
29. id7499a57b (catalysis): Purine synthesis [Tumor cell] => Cell cycle
Proliferation [Nucleus]
30. id10285ceb (biochemical reaction): IC [Mitochondria] => KG [Mitochondria]
   catalysts: IDH2 [Mitochondria], IDH3A [Mitochondria]
31. aa77d (biochemical reaction): glutamine [Tumor cell] => glutamate [Tumor cell] + NH3 [Tumor cell]
   catalyst: GLS [Tumor cell]
32. d62a0 (biochemical reaction): Phosphoserine [Tumor cell] => serine [Tumor cell]
   catalyst: PSPH [Tumor cell]
33. f3673 (biochemical reaction): Ri5P [Tumor cell] => R5P [Tumor cell]
   catalyst: RPIA [Tumor cell]
34. id9c3079a8 (biochemical reaction): F1,6P [Tumor cell] => G3P [Tumor cell]
   catalyst: ALDOB [Tumor cell]
35. e7453 (biochemical reaction): 6PGA [Tumor cell] => Ri5P [Tumor cell]
   catalyst: PGD [Tumor cell]
36. da767 (biochemical reaction): serine [Tumor cell] => glycine [Tumor cell]
   catalyst: SHMT2 [Tumor cell]
37. c27cf (biochemical reaction): S-CoA [Mitochondria] <=> fumarate [Mitochondria]
   catalyst: cd8aa [Mitochondria]
   PMID 9765290
38. fd325 (biochemical reaction): KG [Mitochondria] => S-CoA [Mitochondria]
   catalyst: DLST [Mitochondria]
   PMID 10672230
39. e0f40 (biochemical reaction): OAA [Mitochondria] + Acetyl-CoA [Mitochondria] => citrate [Mitochondria]
   PMID 7060582
40. d8b05 (biochemical reaction): 3PHP [Tumor cell] => Phosphoserine [Tumor cell]
   catalyst: PSAT1 [Tumor cell]
41. f344e (biochemical reaction): glycine [Tumor cell] => IMP [Tumor cell]
   catalyst: PAICS [Tumor cell]
42. e735c (biochemical reaction): glutamate [Tumor cell] => Proline [Tumor cell]
   catalyst: a0697 [Tumor cell]
43. idf29a6306 (catalysis): Amino acid synthesis [Tumor cell] => Cell cycle
Proliferation [Nucleus]
44. id848eb35 (biochemical reaction): Pyruvate [Tumor cell] => Acetyl-CoA [Mitochondria]
   catalyst: ddbdc [Mitochondria]